Relations of Homo sapiens testosterone in Comparative Toxicogenomics Database, through Pathway Commons

testosterone is produced from androst-4-ene-3,17-dione [PMID 2197970, 8075637, 8099587, 8547185, 9536209, 10049998 and 1 more].
testosterone is used to produce 6beta-hydroxytestosterone [PMID 2722762, 9644715, 11160876, 15548719, 15579107].